Pathway figure: Vascular Actions of 20-HETE
Paper: Vascular Actions of 20-HETE. Samantha L. Hoopes, et al. Prostaglandins Other Lipid Mediat. ;120:9-16. PMC4575602, F2

Caption: Arachidonic acid (AA) is metabolized to 20-HETE by cytochrome P450 (CYP) ω-hydroxylases of the CYP4A/CYP4F subfamilies. Recent evidence suggests that a novel family member, CYP4Z1, may also biosynthesize 20-HETE. 20-HETE acts through hypoxia-inducible factor (HIF)-1α and NADPH-oxidase via activation of Rac1/2 and phosphorylation of p47(phox) to increase vascular endothelial growth factor expression (VEGF) expression and phosphorylation of VEGF Receptor 2 (VEGFR2). VEGF signaling is activated leading to stimulated angiogenesis via MEK/MAPK/ERK and PI3K/Akt. In vitro evidence suggests that VEGF and MEK also partially regulate NADPH oxidase. Reactive oxygen species (ROS) are increased through a NADPH-dependent pathway resulting in activation of the PI3K signaling leading to angiogenesis. It is also thought that ROS are stimulated by a NADPH-independent mechanism resulting in activation of MAPK/ERK that leads to increased VEGF (dashed lines); however, this mechanism is not completely understood. The solid lines refer to well established pathways, whereas the dashed lines are indicative of pathways that are not completely characterized.
